# diamine N-acetyltransferase
KEGG ortholog K22441
Symbol: paiA
EC: 2.3.1.57

## Functional classification
KEGG Orthology (KO) > Not Included in Pathway or Brite > Unclassified: metabolism > Enzymes with EC numbers
Enzymes > 2. Transferases > 2.3  Acyltransferases > 2.3.1  Transferring groups other than aminoacyl groups > 2.3.1.57  diamine N-acetyltransferase

## Genes in model organisms
Bacillus subtilis subsp. subtilis 168: paiA

## Cross-references
COG: COG0456
GO: 0004145

## References
Forouhar F et al. Structural and functional evidence for Bacillus subtilis PaiA as a novel N1-spermidine/spermine acetyltransferase. J Biol Chem 280:40328-36 (2005) doi:10.1074/jbc.M505332200
